Pathway figure: Molecular Mechanisms through Which Short-Term Cold Storage Improves the Nutritional Quality and Sensory Characteristics of Postharvest Sweet Potato Tuberous Roots: A Transcriptomic Study
Paper: Molecular Mechanisms through Which Short-Term Cold Storage Improves the Nutritional Quality and Sensory Characteristics of Postharvest Sweet Potato Tuberous Roots: A Transcriptomic Study. Shuqian Zhou, et al. Foods. 2021 Sep;10(9):2079. PMC8469081, F7

Caption: Color, sucrose content, and chlorogenic acid content changes in sweet potato tuberous roots during 14 d of storage. The figure contains the metabolite map of the sucrose and chlorogenic acid synthesis pathway. The relative expression levels of C0, C14, and CS14 are shown as heat maps.
